Reaction: 2-Hydroxyestradiol + S-Adenosyl-L-methionine <=> 2-Methoxy-17beta-estradiol + S-Adenosyl-L-homocysteine
KEGG reaction R04764

## Equation
2-Hydroxyestradiol + S-Adenosyl-L-methionine <=> 2-Methoxy-17beta-estradiol + S-Adenosyl-L-homocysteine

## Compounds
* S-Adenosyl-L-methionine (C00019, C15H22N6O5S)
* S-Adenosyl-L-homocysteine (C00021, C14H20N6O5S)
* 2-Hydroxyestradiol (C05301, C18H24O3)
* 2-Methoxy-17beta-estradiol (C05302, C19H26O3)

## Substrate-product pairs
* S-Adenosyl-L-methionine / S-Adenosyl-L-homocysteine (RC00003)
* 2-Hydroxyestradiol / 2-Methoxy-17beta-estradiol (RC00392)

## Pathways
* Steroid hormone biosynthesis (map00140)

## Enzymes
* catechol O-methyltransferase (EC 2.1.1.6)

## Orthologs
* catechol O-methyltransferase (COMT, TOMT, K00545): human TOMT, COMT, LRTOMT
